Ortholog: type IV secretion system protein PtlA
KEGG ortholog K12078
Symbol: ptlA

[Functional classification]
- KEGG Orthology (KO) > Brite Hierarchies > Protein families: signaling and cellular processes > Secretion system
- Secretion system > Type IV secretion system > Pertussis toxin exporter

[Cross-references]
- COG: COG3838
- TC: 3.A.7.3.1

[References]
- Verma A and Burns DL. Requirements for assembly of PtlH with the pertussis toxin transporter apparatus of Bordetella pertussis. Infect Immun 75:2297-306 (2007) doi:10.1128/IAI.00008-07
- Burns DL et al. Analysis of subassemblies of pertussis toxin subunits in vivo and their interaction with the ptl transport apparatus. Infect Immun 72:5365-72 (2004) doi:10.1128/IAI.72.9.5365-5372.2004
